KCNQ1-KCNE5 complex
Homo sapiens, CORUM

Synonyms: Kv7.1-KCNE5 complex
Functions: mitotic M phase; voltage-gated potassium channel activity; voltage-gated potassium channel complex; potassium ion transmembrane transport
Cell line: HEK293 cells
Purification: cosedimentation in solution; fluorescence technology
Reference: PMID 20533308

Subunits (2):
- KCNQ1 (potassium voltage-gated channel subfamily Q member 1): Potassium voltage-gated channel subfamily KQT member 1
- KCNE5 (potassium voltage-gated channel subfamily E regulatory subunit 5): Potassium voltage-gated channel subfamily E regulatory beta subunit 5
